protocatechuic acid
Homo sapiens, Comparative Toxicogenomics Database, MeSH C009091

Protocatechuic acid results in increased expression of mRNA:
- ENO1 (PMID 16227210)

Protocatechuic acid results in increased activity of protein:
- MPO (PMID 24060682)

Interactions in context:
- Gallic Acid inhibits the reaction [protocatechuic acid inhibits the reaction [APP protein modified form binds to APP protein modified form]] (PMID 22129351)
- protocatechuic acid inhibits the reaction [APP protein modified form binds to APP protein modified form] (PMID 22129351)
- COMT protein results in increased methylation of protocatechuic acid (PMID 11160877)
- protocatechuic acid inhibits the reaction [TNF protein results in increased expression of SELE protein] (PMID 30611791)

Effects on cell and tissue processes:
- [triphenylphosphine binds to n-decyl alcohol binds to protocatechuic acid] which results in increased aerobic respiration, in Mammary Glands, Human, Cell Line, Tumor (PMID 27554043)
- protocatechuic acid inhibits the reaction [tert-Butylhydroperoxide results in decreased cellular metabolic process], in Endothelial Cells, Cell Line, Transformed (PMID 38272317)
- Carmustine promotes the reaction [protocatechuic acid promotes the reaction [Iron results in increased membrane lipid catabolic process]], in Salivary Glands, Cell Line, Tumor (PMID 12570031)
- Carmustine promotes the reaction [protocatechuic acid promotes the reaction [Iron results in increased membrane lipid catabolic process]], in Gingiva, Epithelial Cells, Cell Line (PMID 12570031)
- protocatechuic acid promotes the reaction [Iron results in increased membrane lipid catabolic process], in Salivary Glands, Cell Line, Tumor (PMID 12570031)
- protocatechuic acid promotes the reaction [Iron results in increased membrane lipid catabolic process], in Gingiva, Epithelial Cells, Cell Line (PMID 12570031)
- [triphenylphosphine binds to n-decyl alcohol binds to protocatechuic acid] which results in increased positive regulation of apoptotic process, in Mammary Glands, Human, Cell Line, Tumor (PMID 27554043)
- dorsomorphin promotes the reaction [[triphenylphosphine binds to n-decyl alcohol binds to protocatechuic acid] which results in decreased positive regulation of ATP biosynthetic process], in Mammary Glands, Human, Cell Line, Tumor (PMID 27554043)
- P(1),P(5)-di(adenosine-5'-)pentaphosphate promotes the reaction [[triphenylphosphine binds to n-decyl alcohol binds to protocatechuic acid] which results in decreased positive regulation of ATP biosynthetic process], in Mammary Glands, Human, Cell Line, Tumor (PMID 27554043)
- [triphenylphosphine binds to n-decyl alcohol binds to protocatechuic acid] which results in decreased positive regulation of ATP biosynthetic process, in Mammary Glands, Human, Cell Line, Tumor (PMID 27554043)
- [triphenylphosphine binds to n-decyl alcohol binds to protocatechuic acid] which results in decreased positive regulation of cell migration, in Mammary Glands, Human, Cell Line, Tumor (PMID 27554043)
- protocatechuic acid inhibits the reaction [TNF protein results in increased positive regulation of heterotypic cell-cell adhesion], in THP-1 Cells, Human Umbilical Vein Endothelial Cells (PMID 30611791)
- [triphenylphosphine binds to n-decyl alcohol binds to protocatechuic acid] which results in decreased positive regulation of mitochondrial membrane potential, in Mammary Glands, Human, Cell Line, Tumor (PMID 27554043)
- [triphenylphosphine binds to n-decyl alcohol binds to protocatechuic acid] which results in increased positive regulation of reactive oxygen species biosynthetic process, in Mammary Glands, Human, Cell Line, Tumor (PMID 27554043)
- protocatechuic acid inhibits the reaction [Tetradecanoylphorbol Acetate results in increased reactive oxygen species biosynthetic process], in Endothelial Cells (PMID 10865939)
- protocatechuic acid results in increased response to oxidative stress, in Salivary Glands, Cell Line, Tumor (PMID 12570031)
- protocatechuic acid results in increased response to oxidative stress, in Gingiva, Epithelial Cells, Cell Line (PMID 12570031)
